Organism: Pseudoalteromonas haloplanktis TAC125
Source: RegPrecise 3
Regulator type: Transcription factor
Regulation mode: repressor
Size: 3 genes in 3 operons
Method: comparative genomics reconstruction; positions are relative to the first gene's start codon

Regulated operons:
Operon ribA
  Site: CTTTTGTGATAATATCACTTCAT at -59 (score 5.4)
  ribA (PSHAa0529): GTP cyclohydrolase II (EC 3.5.4.25)
Operon rpmJ
  Site: AAAATGATACAATATCACATAAC at -73 (score 5.6)
  rpmJ (PSHAb0382): LSU ribosomal protein L36p
Operon omr
  Sites: ATAAGGTTATACTATAACATCAT at -86 (score 6.3); GTAGTGTTATATTATATCACAAC at -48 (score 5.3)
  omr (PSHAa1415): Zinc-regulated outer membrane receptor

Regulon: Zur regulon
Biological process: Zinc homeostasis
Effector: Zinc ion, (Zn2+)
Regulator family: FUR
Regulator locus tag: PSHAa0493
Regulog: Zur - Alteromonadales
